MNXR206641: reaction in the MetaNetX namespace

Reaction: 3(S)-hydroxy-10,13,16-all-cis-docosatrienoyl-CoA (MNXM1560349) = trans,cis,cis,cis-2,10,13,16-docosatetraenoyl-CoA (MNXM1560350) + H2O (WATER)
Mass and charge balanced.
Compounds:
- 3(S)-hydroxy-10,13,16-all-cis-docosatrienoyl-CoA (MNXM1560349; vmhM:CE4844), C43H68N7O18P3S, charge -4, SMILES CCCCCC=CCC=CCC=CCCCCCCC(O)CC(=O)SCCN=C([O-])CCN=C([O-])C(O)C(C)(C)COP(=O)(O)OP(=O)(O)OCC1OC(N2C=NC3=C(N)N=CN=C32)C(O)C1OP(=O)([O-])[O-]
- trans,cis,cis,cis-2,10,13,16-docosatetraenoyl-CoA (MNXM1560350; vmhM:CE4846), C43H66N7O17P3S, charge -4, SMILES CCCCCC=CCC=CCC=CCCCCCCC=CC(=O)SCCN=C([O-])CCN=C([O-])C(O)C(C)(C)COP(=O)(O)OP(=O)(O)OCC1OC(N2C=NC3=C(N)N=CN=C32)C(O)C1OP(=O)([O-])[O-]
- H2O (WATER; mnx:WATER), H2O, charge 0, SMILES [H]O[H]

The same reaction in each source database:
- VMH RE3167C: 3(S)-hydroxy-10,13,16-all-cis-docosatrienoyl-CoA => Water + trans,cis,cis,cis-2,10,13,16-docosatetraenoyl-CoA
- VMH RE3167R: 3(S)-hydroxy-10,13,16-all-cis-docosatrienoyl-CoA => Water + trans,cis,cis,cis-2,10,13,16-docosatetraenoyl-CoA
